A KEGG organism pathway
Organism: Homo sapiens (human) (Eukaryotes > Animals > Mammals > Primates)

Interactions and regulation:
- Key: -> activation, -| inhibition, => induced expression, =| repressed expression, --- binding, -+- dissociation, ..> indirect effect, -/- lost interaction, ... state change.
- SEC31A/SEC31B/SEC13 --- SEC24B group (SEC24B, SEC23B, SEC23A, SEC24A, SEC24C, SEC24D); SAR1B/SAR1A
- PREB -> SAR1B/SAR1A
- ERO1A/ERO1B -> PDIA6 group (PDIA6, ERP29, P4HB, TXNDC5, PDIA4)
- BCAP31/BCAP29/DUS4L-BCAP29 --- the complex of SSR1 group (SSR1, SSR2, SSR3, SSR4) + SEC61B group (SEC61B, SEC61G, SEC61A1, SEC61A2)
- SVIP -| UBXN2A group (UBXN2A, UBXN4, UBXN1, NSFL1C, UBXN8, UBXN6); NPLOC4
- SVIP --- VCP
- UBXN2A group --- VCP
- NPLOC4 --- VCP; UFD1
- EIF2AK3 phosphorylates EIF2S1
- EIF2AK3 -> NFE2L2
- EIF2S1 -> ATF4
- ATF4 -> DDIT3; PPP1R15A
- PPP1R15A -| EIF2S1 (dephosphorylation)
- DDIT3 -| BCL2
- NFE2L2 -> DDIT3
- WFS1 -| ATF6B/ATF6
- ATF6B/ATF6 -> DDIT3
- ERN1 -> TRAF2; XBP1
- TRAF2 -> MAP3K5
- MAP3K5 -> MAP2K7
- MAP2K7 -> MAPK8/MAPK9/MAPK10
- XBP1 -> DDIT3
- BCL2 -| BAK1/BAX
- BAK1/BAX -> CAPN1/CAPN2
- CAPN1/CAPN2 -> CASP12

Genes:
- OST4 (100128731): oligosaccharyltransferase complex subunit 4, non-catalytic [K00730]
- CASP12 (100506742): caspase 12 (gene/pseudogene) [K04741; EC 3.4.22.-]
- PREB (10113): prolactin regulatory element binding [K14003]
- PDIA6 (10130): protein disulfide isomerase family A member 6 [K09584; EC 5.3.4.1]
- BCAP31 (10134): B cell receptor associated protein 31 [K14009]
- CRYAA (102724652): crystallin alpha A2 [K09541]
- STUB1 (10273): STIP1 homology and U-box containing protein 1 [K09561; EC 2.3.2.27]
- UBE4B (10277): ubiquitination factor E4B [K10597; EC 2.3.2.27]
- DNAJA2 (10294): DnaJ heat shock protein family (Hsp40) member A2 [K09503]
- MARCHF6 (10299): membrane associated ring-CH-type finger 6 [K10661; EC 2.3.2.27]
- SEC24B (10427): SEC24 homolog B, COPII component [K14007]
- SEC23B (10483): SEC23 homolog B, COPII component [K14006]
- SEC23A (10484): SEC23 homolog A, COPII component [K14006]
- HYOU1 (10525): hypoxia up-regulated 1 [K09486]
- SEC24A (10802): SEC24 homolog A, COPII component [K14007]
- HSPH1 (10808): heat shock protein family H (Hsp110) member 1 [K09485]
- MAN1A2 (10905): mannosidase alpha class 1A member 2 [K01230; EC 3.2.1.113]
- SEC61B (10952): SEC61 translocon subunit beta [K09481]
- OS9 (10956): OS9 endoplasmic reticulum lectin [K10088]
- LMAN2 (10960): lectin, mannose binding 2 [K10082]
- ERP29 (10961): endoplasmic reticulum protein 29 [K09586]
- CKAP4 (10970): cytoskeleton associated protein 4 [K13999]
- MMP24-AS1-EDEM2 (111089941): MMP24-AS1-EDEM2 readthrough [K10085]
- SEC63 (11231): SEC63 protein translocation regulator [K09540]
- MAN1B1 (11253): mannosidase alpha class 1B member 1 [K01230, K23741; EC 3.2.1.113, 3.2.1.209]
- DUS4L-BCAP29 (115253422): DUS4L-BCAP29 readthrough [K28771]
- UBE2J2 (118424): ubiquitin conjugating enzyme E2 J2 [K04554; EC 2.3.2.23]
- TRAM1L1 (133022): translocation associated membrane protein 1 like 1 [K14010]
- ATF6B (1388): activating transcription factor 6 beta [K09049]
- CRYAA (1409): crystallin alpha A [K09541]
- CRYAB (1410): crystallin alpha B [K09542]
- DAD1 (1603): defender against cell death 1 [K12668]
- DDIT3 (1649): DNA damage inducible transcript 3 [K04452]
- DDOST (1650): dolichyl-diphosphooligosaccharide--protein glycosyltransferase non-catalytic subunit [K12670]
- UBXN2A (165324): UBX domain protein 2A [K24349]
- EIF2S1 (1965): eukaryotic translation initiation factor 2 subunit alpha [K03237]
- KRTCAP2 (200185): keratinocyte associated protein 2 [K28202]
- STT3B (201595): STT3 oligosaccharyltransferase complex catalytic subunit B [K07151; EC 2.4.99.18]
- ERN1 (2081): endoplasmic reticulum to nucleus signaling 1 [K08852; EC 2.7.11.1, 3.1.26.-]
- HSPA4L (22824): heat shock protein family A (Hsp70) member 4 like [K09485]
- SEC31A (22872): SEC31 homolog A, COPII component [K14005]
- ATF6 (22926): activating transcription factor 6 [K09054]
- UBXN4 (23190): UBX domain protein 4 [K24348]
- GANAB (23193): glucosidase II alpha subunit [K05546; EC 3.2.1.207]
- TRAM1 (23471): translocation associated membrane protein 1 [K14010]
- SEC61G (23480): SEC61 translocon subunit gamma [K07342]
- HSPBP1 (23640): HSPA (Hsp70) binding protein 1 [K09562]
- PPP1R15A (23645): protein phosphatase 1 regulatory subunit 15A [K14019]
- SVIP (258010): small VCP interacting protein [K14014]
- SEC31B (25956): SEC31 homolog B, COPII component [K14005]
- FBXO2 (26232): F-box protein 2 [K10099]
- FBXO6 (26270): F-box protein 6 [K10100]
- AMFR (267): autocrine motility factor receptor [K10636; EC 2.3.2.36]
- ERLEC1 (27248): endoplasmic reticulum lectin 1 [K14008]
- DNAJC5G (285126): DnaJ heat shock protein family (Hsp40) member C5 gamma [K09525]
- PDIA3 (2923): protein disulfide isomerase family A member 3 [K08056; EC 5.3.4.1]
- SEC61A1 (29927): SEC61 translocon subunit alpha 1 [K10956]
- UBQLN2 (29978): ubiquilin 2 [K04523]
- UBQLN1 (29979): ubiquilin 1 [K04523]
- ERO1A (30001): endoplasmic reticulum oxidoreductase 1 alpha [K10950; EC 1.8.4.-]
- DNAJB2 (3300): DnaJ heat shock protein family (Hsp40) member B2 [K09508]
- DNAJA1 (3301): DnaJ heat shock protein family (Hsp40) member A1 [K09502]
- HSPA1A (3303): heat shock protein family A (Hsp70) member 1A [K03283]
- HSPA1B (3304): heat shock protein family A (Hsp70) member 1B [K03283]
- HSPA1L (3305): heat shock protein family A (Hsp70) member 1 like [K03283]
- HSPA5 (3309): heat shock protein family A (Hsp70) member 5 [K09490; EC 5.6.1.10]
- HSPA6 (3310): heat shock protein family A (Hsp70) member 6 [K03283]
- HSPA8 (3312): heat shock protein family A (Hsp70) member 8 [K03283]
- HSP90AA1 (3320): heat shock protein 90 alpha family class A member 1 [K04079]
- HSP90AB1 (3326): heat shock protein 90 alpha family class B member 1 [K04079]
- DNAJB1 (3337): DnaJ heat shock protein family (Hsp40) member B1 [K09507]
- STT3A (3703): STT3 oligosaccharyltransferase complex catalytic subunit A [K07151; EC 2.4.99.18]
- LMAN1 (3998): lectin, mannose binding 1 [K10080]
- MAN1A1 (4121): mannosidase alpha class 1A member 1 [K01230; EC 3.2.1.113]
- MAP3K5 (4217): mitogen-activated protein kinase kinase kinase 5 [K04426; EC 2.7.11.25]
- ATXN3 (4287): ataxin 3 [K11863; EC 3.4.22.-]
- ATF4 (468): activating transcription factor 4 [K04374]
- NFE2L2 (4780): NFE2 like bZIP transcription factor 2 [K05638]
- P4HB (5034): prolyl 4-hydroxylase subunit beta [K09580; EC 5.3.4.1]
- UBQLN3 (50613): ubiquilin 3 [K04523]
- PRKN (5071): parkin RBR E3 ubiquitin protein ligase [K04556; EC 2.3.2.31]
- DERL2 (51009): derlin 2 [K13989]
- UBXN1 (51035): UBX domain protein 1 [K24348]
- SAR1B (51128): secretion associated Ras related GTPase 1B [K07953; EC 3.6.5.-]
- MBTPS2 (51360): membrane bound transcription factor peptidase, site 2 [K07765; EC 3.4.24.85]
- UBE2J1 (51465): ubiquitin conjugating enzyme E2 J1 [K10578; EC 2.3.2.23]
- UBE2D4 (51619): ubiquitin conjugating enzyme E2 D4 [K06689; EC 2.3.2.23]
- DNAJB11 (51726): DnaJ heat shock protein family (Hsp40) member B11 [K09517]
- DNAJC10 (54431): DnaJ heat shock protein family (Hsp40) member C10 [K09530; EC 1.8.4.-]
- DNAJB12 (54788): DnaJ heat shock protein family (Hsp40) member B12 [K09518]
- SEC61A2 (55176): SEC61 translocon subunit alpha 2 [K10956]
- YOD1 (55432): YOD1 deubiquitinase [K13719; EC 3.1.2.-]
- NPLOC4 (55666): NPL4 homolog, ubiquitin recognition factor [K14015]
- EDEM2 (55741): ER degradation enhancing alpha-mannosidase like protein 2 [K10085]
- UGGT2 (55757): UDP-glucose glycoprotein glucosyltransferase 2 [K11718; EC 2.4.1.-]
- NGLY1 (55768): N-glycanase 1 [K01456; EC 3.5.1.52]
- SELENOS (55829): selenoprotein S [K14025]
- PRKCSH (5589): PRKCSH beta subunit of glucosidase II [K08288]
- NSFL1C (55968): NSFL1 cofactor [K14012]
- BCAP29 (55973): B cell receptor associated protein 29 [K28771]
- MAPK8 (5599): mitogen-activated protein kinase 8 [K04440; EC 2.7.11.24]
- MAPK9 (5601): mitogen-activated protein kinase 9 [K04440; EC 2.7.11.24]
- MAPK10 (5602): mitogen-activated protein kinase 10 [K04440; EC 2.7.11.24]
- MAP2K7 (5609): mitogen-activated protein kinase kinase 7 [K04431; EC 2.7.12.2]
- DNAJC3 (5611): DnaJ heat shock protein family (Hsp40) member C3 [K09523]
- ERO1B (56605): endoplasmic reticulum oxidoreductase 1 beta [K10976; EC 1.8.4.-]
- SAR1A (56681): secretion associated Ras related GTPase 1A [K07953; EC 3.6.5.-]
- UGGT1 (56886): UDP-glucose glycoprotein glucosyltransferase 1 [K11718; EC 2.4.1.-]
- UBQLN4 (56893): ubiquilin 4 [K04523]
- MAN1C1 (57134): mannosidase alpha class 1C member 1 [K01230; EC 3.2.1.113]
- BAG1 (573): BAG cochaperone 1 [K09555]
- BAK1 (578): BCL2 antagonist/killer 1 [K14021]
- BAX (581): BCL2 associated X, apoptosis regulator [K02159]
- OSTC (58505): oligosaccharyltransferase complex non-catalytic subunit [K26501]
- RAD23A (5886): RAD23 nucleotide excision repair protein A [K10839]
- RAD23B (5887): RAD23 nucleotide excision repair protein B [K10839]
- BCL2 (596): BCL2 apoptosis regulator [K02161]
- RNF5 (6048): ring finger protein 5 [K10666; EC 2.3.2.27]
- RPN1 (6184): ribophorin I [K12666]
- RPN2 (6185): ribophorin II [K12667]
- RRBP1 (6238): ribosome binding protein 1 [K14000]
- SEC13 (6396): SEC13 homolog, nuclear pore and COPII component [K14004]
- SEL1L (6400): SEL1L adaptor subunit of SYVN1 ubiquitin ligase [K14026]
- DNAJC1 (64215): DnaJ heat shock protein family (Hsp40) member C1 [K09521]
- SIL1 (64374): SIL1 nucleotide exchange factor [K14001]
- OSTCP2 (646567): oligosaccharyltransferase complex subunit pseudogene 2 [K26501]
- SKP1 (6500): S-phase kinase associated protein 1 [K03094]
- SSR1 (6745): signal sequence receptor subunit 1 [K13249]
- SSR2 (6746): signal sequence receptor subunit 2 [K13250]
- SSR3 (6747): signal sequence receptor subunit 3 [K13251]
- SSR4 (6748): signal sequence receptor subunit 4 [K04571]
- SEC62 (7095): SEC62 preprotein translocation factor [K12275]
- HSP90B1 (7184): heat shock protein 90 beta family member 1 [K09487]
- TRAF2 (7186): TNF receptor associated factor 2 [K03173; EC 2.3.2.27]
- UBE2D1 (7321): ubiquitin conjugating enzyme E2 D1 [K06689; EC 2.3.2.23]
- UBE2D2 (7322): ubiquitin conjugating enzyme E2 D2 [K06689; EC 2.3.2.23]
- UBE2D3 (7323): ubiquitin conjugating enzyme E2 D3 [K06689; EC 2.3.2.23]
- UBE2G1 (7326): ubiquitin conjugating enzyme E2 G1 [K10575; EC 2.3.2.23]
- UBE2G2 (7327): ubiquitin conjugating enzyme E2 G2 [K04555; EC 2.3.2.23]
- UFD1 (7353): ubiquitin recognition factor in ER associated degradation 1 [K14016]
- VCP (7415): valosin containing protein [K13525]
- TMEM258 (746): transmembrane protein 258 [K26502]
- WFS1 (7466): wolframin ER transmembrane glycoprotein [K14020]
- XBP1 (7494): X-box binding protein 1 [K09027]
- MOGS (7841): mannosyl-oligosaccharide glucosidase [K01228; EC 3.2.1.106]
- DERL1 (79139): derlin 1 [K11519]
- LMAN1L (79748): lectin, mannose binding 1 like [K10081]
- TUSC3 (7991): tumor suppressor candidate 3 [K12669, K19478]
- UBXN8 (7993): UBX domain protein 8 [K24351]
- EDEM3 (80267): ER degradation enhancing alpha-mannosidase like protein 3 [K10086]
- DNAJC5 (80331): DnaJ heat shock protein family (Hsp40) member C5 [K09525]
- SEL1L2 (80343): SEL1L2 adaptor subunit of SYVN1 ubiquitin ligase [K14026]
- UBXN6 (80700): UBX domain protein 6 [K14011]
- CALR (811): calreticulin [K08057]
- TXNDC5 (81567): thioredoxin domain containing 5 [K13984; EC 5.3.4.1]
- CANX (821): calnexin [K08054]
- CAPN1 (823): calpain 1 [K01367; EC 3.4.22.52]
- CAPN2 (824): calpain 2 [K03853; EC 3.4.22.53]
- MAGT1 (84061): magnesium transporter 1 [K19478]
- SYVN1 (84447): synoviolin 1 [K10601; EC 2.3.2.27]
- CUL1 (8454): cullin 1 [K03347]
- DNAJC5B (85479): DnaJ heat shock protein family (Hsp40) member C5 beta [K09525]
- MBTPS1 (8720): membrane bound transcription factor peptidase, site 1 [K08653; EC 3.4.21.112]
- DERL3 (91319): derlin 3 [K13989]
- RNF185 (91445): ring finger protein 185 [K10666; EC 2.3.2.27]
- ATXN3L (92552): ataxin 3 like [K11863; EC 3.4.22.-]
- PLAA (9373): phospholipase A2 activating protein [K14018]
- EIF2AK3 (9451): eukaryotic translation initiation factor 2 alpha kinase 3 [K08860; EC 2.7.11.1]
- BAG2 (9532): BAG cochaperone 2 [K09556]
- PDIA4 (9601): protein disulfide isomerase family A member 4 [K09582; EC 5.3.4.1]
- SEC24C (9632): SEC24 homolog C, COPII component [K14007]
- EDEM1 (9695): ER degradation enhancing alpha-mannosidase like protein 1 [K10084]
- HERPUD1 (9709): homocysteine inducible ER protein with ubiquitin like domain 1 [K14027]
- SEC24D (9871): SEC24 homolog D, COPII component [K14007]
- RBX1 (9978): ring-box 1 [K03868; EC 2.3.2.32]

Compounds on the reference map, across all species:
Calcium cation; (Glc)3 (GlcNAc)2 (Man)9 (Asn)1; (Glc)1 (GlcNAc)2 (Man)9 (Asn)1; (GlcNAc)2 (Man)9 (Asn)1; (GlcNAc)2 (Man)5 (Asn)1; (GlcNAc)2 (Man)8 (Asn)1

Name of this pathway: Protein processing in endoplasmic reticulum - Homo sapiens (human)
KEGG pathway hsa04141
Class: Genetic Information Processing > Folding, sorting and degradation

The endoplasmic reticulum (ER) is a subcellular organelle where proteins are folded with the help of lumenal chaperones. Newly synthesized peptides enter the ER via the sec61 pore and are glycosylated. Correctly folded proteins are packaged into transport vesicles that shuttle them to the Golgi complex. Misfolded proteins are retained within the ER lumen in complex with molecular chaperones. Proteins that are terminally misfolded bind to BiP and are directed toward degradation through the proteasome in a process called ER-associated degradation (ERAD). Accumulation of misfolded proteins in the ER causes ER stress and activates a signaling pathway called the unfolded protein response (UPR). In certain severe situations, however, the protective mechanisms activated by the UPR are not sufficient to restore normal ER function and cells die by apoptosis.

Network elements:
- PERK-ATF4 signaling pathway (N01009): EIF2AK3 -> EIF2S1 -> ATF4 => DDIT3
- IRE1a-XBP1 signaling pathway (N01011): ERN1 -> XBP1 => DDIT3
- IRE1a-JNK signaling pathway (N01013): ERN1 -> TRAF2 -> MAP3K5 -> MAP2K7 -> JNK
- ATF6-mediated transcription (N01015): ATF6 => (DDIT3,XBP1,HSPA5)
- COPII vesicle formation (N01289): SEC12 -> SAR1 == (SEC23+SEC24) == (SEC13+SEC31)

Drugs:
- Omaveloxolone (USAN/INN)

Related pathways:
- N-Glycan biosynthesis; Proteasome; Protein export; Apoptosis; Type II diabetes mellitus; Alzheimer disease; Parkinson disease; Prion disease

References:
- Naidoo N. ER and aging-Protein folding and the ER stress response. Ageing Res Rev 8:150-9 (2009) doi:10.1016/j.arr.2009.03.001
- Malhotra JD and Kaufman RJ. The endoplasmic reticulum and the unfolded protein response. Semin Cell Dev Biol 18:716-31 (2007) doi:10.1016/j.semcdb.2007.09.003
- Maattanen P et al. Protein quality control in the ER: the recognition of misfolded proteins. Semin Cell Dev Biol 21:500-11 (2010) doi:10.1016/j.semcdb.2010.03.006
- Stolz A and Wolf DH. Endoplasmic reticulum associated protein degradation: a chaperone assisted journey to hell. Biochim Biophys Acta 1803:694-705 (2010) doi:10.1016/j.bbamcr.2010.02.005
- Dejgaard K et al. Organization of the Sec61 translocon, studied by high resolution native electrophoresis. J Proteome Res 9:1763-71 (2010) doi:10.1021/pr900900x
